Organism: Homo sapiens
Source: UniProt tissue, tissue

Members (8):
CRB2, GALNT11, KCNK5, MYH9, PPIL2, SDK1, SLC17A3, WDR73

Category: Glomeruli